Glycolysis in Pyrobaculum aerophilum (strain ATCC 51768 / DSM 7523 / JCM 9630 / CIP 104966 / NBRC 100827 / IM2)

Class: Carbohydrate degradation

Sub-pathway: D-glyceraldehyde 3-phosphate from glycerone phosphate
Step 1 of 1: Triosephosphate isomerase, gene tpiA (PAE1501), UniProt Q8ZX28, EC 5.3.1.1
  D-glyceraldehyde 3-phosphate = dihydroxyacetone phosphate [RHEA:18585]
  Location: Cytoplasm
  Function: Involved in the gluconeogenesis. Catalyzes stereospecifically the conversion of dihydroxyacetone phosphate (DHAP) to D-glyceraldehyde-3-phosphate (G3P).
  Evidence for the pathway: by sequence model

Sub-pathway: pyruvate from D-glyceraldehyde 3-phosphate
Step 1 of 5: Glyceraldehyde-3-phosphate dehydrogenase, gene gap (PAE1740), UniProt Q8ZWK7, EC 1.2.1.59
  D-glyceraldehyde 3-phosphate + phosphate + NADP(+) = (2R)-3-phospho-glyceroyl phosphate + NADPH + H(+) [RHEA:10296]
  D-glyceraldehyde 3-phosphate + phosphate + NAD(+) = (2R)-3-phospho-glyceroyl phosphate + NADH + H(+) [RHEA:10300]
  Location: Cytoplasm
  Evidence for the pathway: by sequence model
Step 2 of 5: Phosphoglycerate kinase, gene pgk (PAE1742), UniProt Q8ZWK6, EC 2.7.2.3
  (2R)-3-phosphoglycerate + ATP = (2R)-3-phospho-glyceroyl phosphate + ADP [RHEA:14801]
  Location: Cytoplasm
  Evidence for the pathway: by sequence model
Step 3 of 5: 2,3-bisphosphoglycerate-independent phosphoglycerate mutase, gene apgM (PAE2326), UniProt Q8ZVE4, EC 5.4.2.12
  (2R)-2-phosphoglycerate = (2R)-3-phosphoglycerate [RHEA:15901]
  Evidence for the pathway: by sequence model
Step 4 of 5: Enolase, gene eno (PAE0812), UniProt Q8ZYE7, EC 4.2.1.11
  (2R)-2-phosphoglycerate = phosphoenolpyruvate + H2O [RHEA:10164]
  Cofactors: Mg(2+)
  Location: Cytoplasm. Secreted. Cell surface
  Function: Catalyzes the reversible conversion of 2-phosphoglycerate (2-PG) into phosphoenolpyruvate (PEP). It is essential for the degradation of carbohydrates via glycolysis.
  Evidence for the pathway: by sequence model
Step 5 of 5: Pyruvate kinase, gene pyk (PAE0819), UniProt Q8ZYE0, EC 2.7.1.40
  pyruvate + ATP = phosphoenolpyruvate + ADP + H(+) [RHEA:18157]
  Cofactors: a divalent metal cation
  Regulation: Not activated by classical allosteric effectors.
